Relations of Homo sapiens N(5)-[(Z)-amino(hydroxyimino)methyl]ornithine in Recon X, through Pathway Commons
These relations were computed from reaction records, so a cited paper may support only one of the underlying steps.

N(5)-[(Z)-amino(hydroxyimino)methyl]ornithine is produced from L-argininium(1+) [PMID 7545544, 7558036]; L-citrulline [PMID 7515853, 11125020]; nitric oxide [PMID 7515853, 11125020].
N(5)-[(Z)-amino(hydroxyimino)methyl]ornithine is used to produce L-citrulline [PMID 7515853, 7545544, 7558036, 11125020]; nitric oxide [PMID 7515853, 7545544, 7558036, 11125020].